Decreased, Eye size leads to Altered, Visual function
Key event relationship 2377, AOP-Wiki
Upstream event: Decreased, Eye size
Downstream event: Altered, Visual function

Taxa (evidence): zebrafish

Part of:
- Thyroperoxidase inhibition leading to altered visual function via decreased eye size (AOP 364)
- Inhibition of Fyna leading to increased mortality via decreased eye size (Microphthalmos) (AOP 399)

Description:
The link between eye size on the lifestyle of organisms (aquatic and/or terrestrial) is now proven by numerous studies. Therefore, the shape and size of the eyes is also related to the visual capacity of organisms.

Biological plausibility:
Increasing the size of the whole eye can increase resolution or sensitivity without having to decrease the other and inversely (Caves et al, 2017).
Eye size, and in particular the eye to body ratio, gives a lot of information about the quality of vision of the individual but also about its lifestyle, e.g : nocturnal or diurnal species (Kirk, 2006). Previous studies of eye design suggest a common organizing principle about how the activity pattern is reflected in the size and shape of the eyes (Hall, 2008).

Empirical evidence:
Baumann et al., 2016 used propylthiouracil (PTU) and tetrabromobisphenol A (TBBPA) to disrupt the thyroid hormone system in zebrafish larvae. The exposure caused a reduction of eye size and a decrease in optokinetic response and increase in light preference of exposed larvae.
Crowley-Perry et al. (2021) showed that transient, developmental exposure to sublethal and environmentally relevant concentrations of bisphenol A (BPA) alters larval eye morphology and visually guided behaviors. BPA exposure increased eye diameters and the number of larvae displaying a positive optomotor response (OMR).
Heijlen et al. (2014) showed that knockdown of Type 3 Iodothyronine Deiodinase reduced eye size in zebrafish embryos. Furthermore, D3-knockdown larvae spent significantly less time moving, and both embryos and larvae exhibited perturbed escape responses.

Uncertainties and inconsistencies:
Probably, the eye size is not the only determinizing factor for visual function. General morphology and structure appear to be essential.

Feedback loops:
Some studies highlight the strong roles of body size and brain size on the visual acuity (Corral-López et al., 2017). Beyond eye size, increasing evidence suggests that visual acuity in vertebrates is driven by retinal ganglion cell (RGC) density or receptive field size, rather than photoreceptor density, since RGCs process visual information further in the processing pathway than do photoreceptors

Taxonomic applicability:
Links between eyes size and visual function can be applicable to a wide range of species including mammal, amphibian, fish and human. Effect or form of this relationship change according to the environment and species.
Life stage can also strongly influence this relationship. For example, recovery phases after early developmental exposure can decrease or reverse the effect (Baumann et al., 2019)
Sex seems have no influence on this relationship.

References:
Baumann, L., Ros, A., Rehberger, K., Neuhauss, S. C. F., & Segner, H. (2016). Thyroid disruption in zebrafish (Danio rerio) larvae: Different molecular response patterns lead to impaired eye development and visual functions. Aquatic Toxicology, 172, 44–55. https://doi.org/10.1016/j.aquatox.2015.12.015
Baumann, L., Segner, H., Ros, A., Knapen, D., & Vergauwen, L. (2019). Thyroid Hormone Disruptors Interfere with Molecular Pathways of Eye Development and Function in Zebrafish. International Journal of Molecular Sciences, 20(7), 1543. https://doi.org/10.3390/ijms20071543
Corral-López, A., Garate-Olaizola, M., Buechel, S. D., Kolm, N., & Kotrschal, A. (2017). On the role of body size, brain size, and eye size in visual acuity. Behavioral Ecology and Sociobiology, 71(12). https://doi.org/10.1007/s00265-017-2408-z
Hall, M. I. (2008). Comparative analysis of the size and shape of the lizard eye. Zoology, 111(1), 62–75. https://doi.org/10.1016/j.zool.2007.04.003